Transcription factor: Dab2 (disabled 2, mitogen-responsive phosphoprotein)
Species: Mus musculus
Database: TRRUST v2
Content: regulatory links found by sentence-based text mining and checked by hand

Repressed targets (1):
- Axin1 (axin 1): PMID 19581931
